Relations of Homo sapiens MYADML2 in Comparative Toxicogenomics Database, through Pathway Commons

MYADML2 is affected by benzo[a]pyrene [PMID 27901495]; ethylparaben [PMID 37690743]; leflunomide [PMID 28988120]; triclosan [PMID 30510588]; valproic acid [PMID 29154799].